# toluene 4-monooxygenase
EC 1.14.13.236
Class: Oxidoreductases > Acting on paired donors, with incorporation or reduction of molecular oxygen > With NADH or NADPH as one donor, and incorporation of one atom of oxygen into the other donor
Systematic name: toluene,NADH:oxygen oxidoreductase (4-hydroxylating)
Also called: TMO

Reaction
* toluene + NADH + H+ + O2 = 4-methylphenol + NAD+ + H2O

Reactions in KEGG
* Toluene + NADH + H+ + Oxygen <=> 4-Cresol + NAD+ + H2O (R05666)

Substrates
* toluene; NADH; H+; O2

Products
* 4-methylphenol; NAD+; H2O

Pathways
* Toluene degradation (map00623)
* Metabolic pathways (map01100)
* Microbial metabolism in diverse environments (map01120)

Comment
* This bacterial enzyme belongs to a family of soluble diiron hydroxylases that includes toluene-, benzene-, xylene- and methane monooxygenases, phenol hydroxylases, and alkene epoxidases. The enzyme comprises a four-component complex that includes a hydroxylase, NADH-ferredoxin oxidoreductase, a Rieske-type [2Fe-2S] ferredoxin, and an effector protein.

Orthologs
* toluene monooxygenase system protein E (tmoE, tbuA2, K15764)
* toluene monooxygenase system protein D (tmoD, tbuV, K15763)
* toluene monooxygenase system protein A (tmoA, tbuA1, K15760)
* toluene monooxygenase system protein B (tmoB, tbuU, K15761)

History
* EC 1.14.13.236 created 2017

References
* Whited GM and Gibson DT. Toluene-4-monooxygenase, a three-component enzyme system that catalyzes the oxidation of toluene to p-cresol in Pseudomonas mendocina KR1. J Bacteriol 173:3010-6 (1991) PMID:2019563
* Hemmi H et al. Solution structure of the toluene 4-monooxygenase effector protein (T4moD). Biochemistry 40:3512-24 (2001) PMID:11297417
* Schwartz JK et al. Geometric and electronic structure studies of the binuclear nonheme ferrous active site of toluene-4-monooxygenase: parallels with methane monooxygenase and  insight into the role of the effector proteins in O2 activation. J Am Chem Soc 130:7098-109 (2008) PMID:18479085
* Bailey LJ et al. Crystallographic analysis of active site contributions to regiospecificity in the diiron enzyme toluene 4-monooxygenase. Biochemistry 51:1101-13 (2012) PMID:22264099
* Hosseini A et al. Atomic picture of ligand migration in toluene 4-monooxygenase. J Phys Chem B 119:671-8 (2015) PMID:24798294
